Recycling of phospholipids

Organism: Cryptosporidium hominis TU502
Source: Library of Apicomplexan Metabolic Pathways (LAMP)

Enzymes:
- Glycerol-3-phosphate O-acyltransferase; EC Number: 2.3.1.15; Gene id: Chro.60161
- Diacylglycerol O-acyltransferase; EC Number: 2.3.1.20; Gene id: Chro.20121
- Diacylglycerol O-acyltransferase; EC Number: 2.3.1.20; Gene id: Chro.60038
- 1-acylGlycerol-3-phosphate O-acyltransferase; EC Number: 2.3.1.51; Gene id: Chro.80165
- Diacylglycerol kinase; EC Number: 2.7.1.107; Gene id: Chro.40493
- Phospholipase A1; EC Number: 3.1.1.32; Gene id: Chro.20140
- Phospholipase A2; EC Number: 3.1.1.4; Gene id: Chro.70299
- Phospholipase A2; EC Number: 3.1.1.4; 3.1.1.3; Gene id: Chro.20432
- Lysophospholipase; EC Number: 3.1.1.5; Gene id: Chro.60469
- Phosphatidate phosphatase; EC Number: 3.1.3.4; Gene id: Chro.30366
- Phospholipase C; EC Number: 3.1.4.3; Gene id: Chro.40288
- Glycerophosphodiester phosphodiesterase; EC Number: 3.1.4.46; Gene id: Chro.50344
- Acyl-CoA synthetase; EC Number: 6.2.1.3; Gene id: Chro.50052
- Acyl-CoA synthetase; EC Number: 6.2.1.3; Gene id: Chro.30084
- Acyl-CoA synthetase; EC Number: 6.2.1.3; Gene id: Chro.40386

Sources and fates of metabolites:
- substrate Phosphatidylcholine, from Phosphatidylcholine metabolism, Host
- product Choline phosphate, used in Phosphatidylcholine metabolism
- substrate Phosphatidylethanolamine, from Phosphatidylethanolamine and phosphatidylserine metabolism, Host
- product O-Phosphoethanolamine, used in Phosphatidylethanolamine and phosphatidylserine metabolism
